Receptor: KISS1R
Organism: Homo sapiens
Protein name: KiSS-1 receptor

Ligands in cell-cell communication lists:
1. KISS1 (Metastasis-suppressor KiSS-1): listed by Baccin 2019 (via LIANA), CellChatDB (via LIANA), CellChatDB v2, CellPhoneDB (via LIANA), CellPhoneDB v5, CellTalkDB, Cellinker (via LIANA), ConnectomeDB2025, Guide to Pharmacology (via LIANA), HPMR (via LIANA), ICELLNET v2, LIANA consensus, LRdb, NicheNet v1, NicheNet v2, OmniPath ligrecextra, Pavlicev 2017, Ramilowski 2015, connectomeDB2020, iTALK; KISS1 signalling; secreted signaling; KEGG: hsa04080; ligand-receptor; secreted ligand; literature supported; stimulation; PMID 12944565, 11385580, 15665093, 11457843, 12879005, 24900254
2. (-)-Morphine: listed by MetaLinksDB; metabolite binding; score 382
3. 2-Arachidonyl Glycerol ether: listed by MetaLinksDB; metabolite binding; score 205
4. AGT (Angiotensinogen): listed by NicheNet v1; predicted
5. ANXA1 (Annexin A1): listed by NicheNet v1; predicted
6. APP (Amyloid-beta precursor protein): listed by NicheNet v1; predicted
7. AVP (Vasopressin-neurophysin 2-copeptin): listed by NicheNet v1; predicted
8. Acetaldehyde: listed by MetaLinksDB; metabolite binding; score 322
9. Acetylcholine: listed by MetaLinksDB; metabolite activation; score 921
10. Adenosine: listed by MetaLinksDB; metabolite binding; score 237
11. Alfentanil: listed by MetaLinksDB; metabolite binding; score 273
12. Amitriptyline: listed by MetaLinksDB; metabolite binding; score 286
13. Amoxapine: listed by MetaLinksDB; metabolite binding; score 214
14. Amphetamine: listed by MetaLinksDB; metabolite binding; score 275
15. Anandamide: listed by MetaLinksDB; metabolite binding; score 289
16. CCK (Cholecystokinin): listed by NicheNet v1; predicted
17. Carvedilol: listed by MetaLinksDB; metabolite binding; score 274
18. Chlorpromazine: listed by MetaLinksDB; metabolite binding; score 267
19. Ciprofloxacin: listed by MetaLinksDB; metabolite binding; score 282
20. Clenbuterol: listed by MetaLinksDB; metabolite binding; score 276
21. Cyclohexylamine: listed by MetaLinksDB; metabolite binding; score 307
22. D-Mannose: listed by MetaLinksDB; metabolite binding; score 322
23. Desipramine: listed by MetaLinksDB; metabolite binding; score 280
24. Dopamine: listed by MetaLinksDB; metabolite binding; score 331; score 330
25. EDN1 (Endothelin-1): listed by NicheNet v1; predicted
26. EDN2 (Endothelin-2): listed by NicheNet v1; predicted
27. EDN3 (Endothelin-3): listed by NicheNet v1; predicted
28. F2 (Prothrombin): listed by NicheNet v1; predicted
29. GAST (Gastrin): listed by NicheNet v1; predicted
30. GCG (Pro-glucagon): listed by NicheNet v1; predicted
31. GHRL (Appetite-regulating hormone): listed by NicheNet v1; predicted
32. GNRH1 (Progonadoliberin-1): listed by NicheNet v1; predicted
33. GRP (Gastrin-releasing peptide): listed by NicheNet v1; predicted
34. Glycine: listed by MetaLinksDB; metabolite binding; score 283
35. HCRT (Hypocretin neuropeptide precursor): listed by NicheNet v1; predicted
36. Histamine: listed by MetaLinksDB; metabolite binding; score 935; metabolite activation
37. KNG1 (Kininogen-1): listed by NicheNet v1; predicted
38. NMB (Neuromedin-B): listed by NicheNet v1; predicted
39. NMS (Neuromedin-S): listed by NicheNet v1; predicted
40. NMU (Neuromedin-U): listed by NicheNet v1; predicted
41. NPFF (Pro-FMRFamide-related neuropeptide FF): listed by NicheNet v1; predicted
42. NPS (Neuropeptide S): listed by NicheNet v1; predicted
43. NTS (Neurotensin/neuromedin N): listed by NicheNet v1; predicted
44. Norepinephrine: listed by MetaLinksDB; metabolite binding; score 922
45. Nortriptyline: listed by MetaLinksDB; metabolite binding; score 286
46. OXT (Oxytocin-neurophysin 1 proprotein): listed by NicheNet v1; predicted
47. Oxymetazoline: listed by MetaLinksDB; metabolite binding; score 270
48. PA(16:0/16:0): listed by MetaLinksDB; metabolite binding; score 322
49. PE(16:0/16:0): listed by MetaLinksDB; metabolite binding; score 322
50. PMCH (Pro-MCH): listed by NicheNet v1; predicted
51. PROK1 (Prokineticin-1): listed by NicheNet v1; predicted
52. PROK2 (Prokineticin-2): listed by NicheNet v1; predicted
53. Palmitic acid: listed by MetaLinksDB; metabolite binding; score 945; metabolite activation
54. Polyoxyethylene 40 monostearate: listed by MetaLinksDB; metabolite binding; score 287
55. Prazosin: listed by MetaLinksDB; metabolite binding; score 366
56. Prostaglandin E1: listed by MetaLinksDB; metabolite binding; score 271
57. Prostaglandin E2: listed by MetaLinksDB; metabolite binding; score 928
58. QRFP (Orexigenic neuropeptide QRFP): listed by NicheNet v1; predicted
59. Retinal: listed by MetaLinksDB; metabolite binding; score 322
60. SAA1 (Serum amyloid A-1 protein): listed by NicheNet v1; predicted
61. Serotonin: listed by MetaLinksDB; metabolite binding; score 928
62. TAC1 (Protachykinin-1): listed by NicheNet v1; predicted
63. TAC3 (Tachykinin-3): listed by NicheNet v1; predicted
64. TRH (Pro-thyrotropin-releasing hormone): listed by NicheNet v1; predicted
65. Tamsulosin: listed by MetaLinksDB; metabolite binding; score 325
66. Thioproperazine: listed by MetaLinksDB; metabolite binding; score 275
67. Thromboxane A2: listed by MetaLinksDB; metabolite inhibition; score 921
68. Thymidine: listed by MetaLinksDB; metabolite binding; score 205
69. Trazodone: listed by MetaLinksDB; metabolite binding; score 209
70. Trehalose: listed by MetaLinksDB; metabolite binding; score 322
71. UTS2 (Urotensin-2): listed by NicheNet v1; predicted
72. UTS2B (Urotensin-2B): listed by NicheNet v1; predicted
73. Uridine 5'-diphosphate: listed by MetaLinksDB; metabolite binding; score 917
74. Valsartan: listed by MetaLinksDB; metabolite binding; score 417; metabolite activation
75. XCL1 (Lymphotactin): listed by NicheNet v1; predicted
76. XCL2 (Cytokine SCM-1 beta): listed by NicheNet v1; predicted
77. beta-Ionone: listed by MetaLinksDB; metabolite binding; score 322